Penicillamine
Canis lupus familiaris, Comparative Toxicogenomics Database, MeSH D010396

Effects on cell and tissue processes:
- Penicillamine promotes the reaction [2-(2-aminoethyl)pyridine results in decreased regulation of blood pressure], in Blood Vessels (PMID 44456)
- Penicillamine promotes the reaction [Histamine results in decreased regulation of blood pressure], in Blood Vessels (PMID 44456)
- Pyrilamine inhibits the reaction [Penicillamine promotes the reaction [Histamine results in decreased regulation of blood pressure]], in Blood Vessels (PMID 44456)
